# Norcapillene
KEGG compound C17796

Properties
* Formula: C11H8
* Exact mass: 140.0626
* Mol weight: 140.1812

Cross-references
* PubChem: 96024111
* ChEBI: 81344
* NIKKAJI: J798.439A
